Reaction: Hydroxylamine + Succinamate <-> NH3 + Succinylhydroxamate (SABIO-RK)

Rattus norvegicus: omega-amidase (EC 3.5.1.3).
  - Succinamate + Hydroxylamine => NH3 + Succinylhydroxamate; rate law Michaelis-Menten; pH 8, 30 °C; concentration(unknown compound) 0.04 mg/ml, concentration(Hydroxylamine) 0.02 M, Vmax 0.0001667 mol s^-1 g^-1, Km(Succinamate) 0.017 M
Rattus norvegicus: omega-amidase (EC 3.5.1.3). Source: Rat liver omega-amidase. Purification and properties (PMID 5114531).
  - Hydroxylamine + Succinamate => Succinylhydroxamate + NH3; tissue liver; rate law Michaelis-Menten; pH 8, 30 °C; concentration(Hydroxylamine) 0 to 0.02 M, concentration(unknown compound) 0.04 mg/ml, Vmax 0.0001667 mol s^-1 g^-1, Km(Hydroxylamine) 0.0054 M